LRP2 (Homo sapiens): relations recorded in Comparative Toxicogenomics Database
Pathway Commons computed the links between genes from records about chemicals. Many just mean that two genes share a chemical or a treatment in the cited papers.

LRP2 has its expression controlled by NOG [PMID 27188386].
LRP2 is affected by 17alpha-ethynylestradiol [PMID 15834898, 16174780, 17351261, 17557909, 18936297, 20170705 and 2 more]; 2,3,7,8-tetrachlorodibenzodioxine [PMID 21570461, 22298810]; 2,4,6-tribromophenol [PMID 31675489]; 2,4-dibromophenyl 2,4,6-tribromophenyl ether [PMID 31675489]; 3,3',5,5'-tetrabromobisphenol A [PMID 31675489]; 6-propyl-2-thiouracil [PMID 22342233, 30047161]; Aflatoxin B2 alpha [PMID 30157460]; O-methyleugenol [PMID 32234424]; benzo[a]pyrene [PMID 27901495, 32234424, 32417428]; bisphenol A [PMID 20170705, 25181051, 31675489]; cadmium atom [PMID 24376830]; carbamazepine [PMID 25979313]; cyclosporin A [PMID 20106945]; dorsomorphin [PMID 27188386]; entinostat [PMID 26272509, 27188386]; genistein [PMID 22553218, 26865667]; hydrogen peroxide [PMID 20044591]; methimazole [PMID 22342233]; methotrexate [PMID 24449571]; methylmercury chloride [PMID 28001369]; panobinostat [PMID 26272509, 27188386]; sodium arsenite [PMID 28589171, 34032870, 37682722]; trichostatin A [PMID 24935251, 26272509, 27188386]; triclosan [PMID 30510588]; valproic acid [PMID 19136453, 23179753, 24383497, 24935251, 25192806, 25979313 and 3 more].
LRP2 is affected by vorinostat [PMID 26272509, 27188386].